Organism: Aliarcobacter butzleri (strain RM4018) (Arcobacter butzleri)

Sub-pathway: N-acetyl-alpha-D-glucosamine 1-phosphate from alpha-D-glucosamine 6-phosphate (route II)
Step 2 of 2: Bifunctional protein GlmU, gene glmU (Abu_2204), UniProt A8EWU5, EC 2.7.7.23, 2.3.1.157
  alpha-D-glucosamine 1-phosphate + acetyl-CoA = N-acetyl-alpha-D-glucosamine 1-phosphate + CoA + H(+) [RHEA:13725]
  N-acetyl-alpha-D-glucosamine 1-phosphate + UTP + H(+) = UDP-N-acetyl-alpha-D-glucosamine + diphosphate [RHEA:13509]
  Cofactors: Mg(2+)
  Location: Cytoplasm
  Evidence for the pathway: by sequence model

Sub-pathway: UDP-N-acetyl-alpha-D-glucosamine from N-acetyl-alpha-D-glucosamine 1-phosphate
Step 1 of 1: Bifunctional protein GlmU, gene glmU (Abu_2204), UniProt A8EWU5, EC 2.7.7.23, 2.3.1.157
  alpha-D-glucosamine 1-phosphate + acetyl-CoA = N-acetyl-alpha-D-glucosamine 1-phosphate + CoA + H(+) [RHEA:13725]
  N-acetyl-alpha-D-glucosamine 1-phosphate + UTP + H(+) = UDP-N-acetyl-alpha-D-glucosamine + diphosphate [RHEA:13509]
  Cofactors: Mg(2+)
  Location: Cytoplasm
  Function: Catalyzes the last two sequential reactions in the de novo biosynthetic pathway for UDP-N-acetylglucosamine (UDP-GlcNAc). The C-terminal domain catalyzes the transfer of acetyl group from acetyl coenzyme A to glucosamine-1-phosphate (GlcN-1-P) to produce N-acetylglucosamine-1-phosphate (GlcNAc-1-P), which is converted into UDP-GlcNAc by the transfer of uridine 5-monophosphate (from uridine 5-triphosphate), a reaction catalyzed by the N-terminal domain.
  Evidence for the pathway: by sequence model

Pathway: UDP-N-acetyl-alpha-D-glucosamine biosynthesis (nucleotide-sugar biosynthesis) in Aliarcobacter butzleri (strain RM4018) (Arcobacter butzleri).
